Pharmacologically Active Alkaloid Cryptolepine Activates a Type 1 Interferon Response That Is Independent of MAVS and STING Pathways
The Pharmacologically Active Alkaloid Cryptolepine Activates a Type 1 Interferon Response That Is Independent of MAVS and STING Pathways. Seth A. Domfeh, et al. J Immunol Res. 2022;2022:8873536. PMC9345703, F8

Proposed upregulation of the IFN-1 response pathway by cryptolepine. Cytosolic RNA is detected by the MDA5 or RIG-1 which leads to the activation of IRF3 via the TBK1. However, cytosolic DNA is recognised by cGAS which then stimulates the STING-dependent signalling, leading to the phosphorylation of IRF3. The phosphorylated IRF3 homodimerises and moves into the nucleus causing the release of the IFN-1 (mainly IFN-α/β). The secreted IFNs simulate the later phase of the IFN-1 pathway (JAK-STAT axis) through the IFNARs, which transmit a cascade of signalling events to activate the promoters of ISGF3 and induce the production of numerous IFN-responsive proteins which facilitate anticancer and antiviral responses. This study has demonstrated that cryptolepine activates the IFN-1 response pathway via the JAK-STAT axis (as indicated by arrows) but is independent of the first phase of the pathway (as indicated by a crossed arrow). CRYPT: cryptolepine.

Text mining of the figure suggests these Homo sapiens genes: TLR3, CGAS, TBK1, IRF3, STAT1, IFNAR1, IFNAR2, JAK1, IFIT1, OAS3
Text mining of the figure suggests these Mus musculus genes: Tlr3, Cgas, Tbk1, Irf3, Ifna, Stat1, Ifnar1, Ifnar2, Jak1, Stat2, Ifit1, Oas3
